RUNX2: innate immunity interactions
Curated in InnateDB. Organism: Homo sapiens.

LGALS3 interacts with RUNX2 (physical association). affinity chromatography technology, astrocyte, glioma cell line, PMID 18438928
LGALS3 interacts with RUNX2 (transcriptional regulation). chromatin immunoprecipitation assay, pituitary gland tumor cell line, PMID 19020999
RUNX2 interacts with KIR2DL4 (physical association; KIR2DL4 dna). electrophoretic mobility supershift assay, natural killer cell, acute lymphoblastic leukemia cell line, PMID 22467658
RUNX2 interacts with KIR3DL1 (physical association; KIR3DL1 dna). electrophoretic mobility supershift assay, natural killer cell, acute lymphoblastic leukemia cell line, PMID 22467658
RUNX2 interacts with PMF1 (physical association; PMF1 dna). unspecified method, PMID 18321663; affinity chromatography technology, astrocyte, glioma cell line, PMID 18438928